A mathematical model


Rules and equations
- d(vm)/dt = (istim - (ina + ik + il + it)) / cm
- d(m)/dt = alpha_m * (1 - m) - beta_m * m
- d(h)/dt = alpha_h * (1 - h) - beta_h * h
- d(n)/dt = alpha_n * (1 - n) - beta_n * n
- d(vt)/dt = (vm - vt) / (rs * ct)
- istim = istim_mag * heav(mod(t, period) - istim_beg) * heav(istim_beg + istim_dur - mod(t, period))
- ina = gna_max * m * m * m * h * (vm - ena)
- beta_n = beta_n_max * exp((en - vm) / v_beta_n)
- beta_m = beta_m_max * exp((em - vm) / v_beta_m)
- beta_h = beta_h_max / (1 + exp((eh - vm) / v_beta_h))
- it = (vm - vt) / rs
- il = gl_max * (vm - el)
- ik = gk_max * n * n * n * n * (vm - ek)
- alpha_n = alpha_n_max * (vm - en) / (1 - exp((en - vm) / v_alpha_n))
- alpha_m = alpha_m_max * (vm - em) / (1 - exp((em - vm) / v_alpha_m))
- alpha_h = alpha_h_max * exp((eh - vm) / v_alpha_h)
- t = time

Functions
- max(x, y) = {x if x > y; otherwise y}
- min(x, y) = {x if x < y; otherwise y}
- heav(x) = {0 if x < 0; 0.5 if x = 0; 1 if x > 0; otherwise 0}
- mod(x, y) = {x - y * ceiling(x / y) if x < 0 xor y < 0; otherwise x - y * floor(x / y)}

Parameters
vm (vm = -95) = -95; vt (vt = -95) = -95; m (m = 0.0) = 0; h (h = 1.0) = 1; n (n = 0.0) = 0; period (period = 200) = 200; istim_mag (istim_mag = 3) = 3; istim_beg (istim_beg = 1) = 1; istim_dur (istim_dur = 0.5) = 0.5; gna_max (gna_max = 1.0) = 1; gk_max (gk_max = 0.415) = 0.415; gl_max (gl_max = 0.0024) = 0.0024
ena (ena = 50.0) = 50; ek (ek = -70.0) = -70; el (el = -95.0) = -95; cm (cm = 0.0090) = 0.009; ct (ct = 0.04) = 0.04; rs (rs = 15.0) = 15; alpha_m_max (alpha_m_max = 0.208) = 0.208; beta_m_max (beta_m_max = 2.081) = 2.081; alpha_n_max (alpha_n_max = 0.0229) = 0.0229; beta_n_max (beta_n_max = 0.09616) = 0.09616; alpha_h_max (alpha_h_max = 0.0156) = 0.0156; beta_h_max (beta_h_max = 3.382) = 3.382
em (em = -42.0) = -42; en (en = -40.0) = -40; eh (eh = -41.0) = -41; v_alpha_m (v_alpha_m = 10.0) = 10; v_alpha_h (v_alpha_h = 14.7) = 14.7; v_alpha_n (v_alpha_n = 7.0) = 7; v_beta_m (v_beta_m = 18.0) = 18; v_beta_h (v_beta_h = 7.6) = 7.6; v_beta_n (v_beta_n = 40.0) = 40

This is muscleAP.ode (SBML model, repository matthiaskoenig/sbmlutils).



XPP model
This model was converted from XPP ode format to SBML using sbmlutils-0.1.5a6.
% Model for action potential of skeletal muscle fiber % Adrian RH, Chandler WK, Hodgkin AL. Voltage clamp experiments in striated muscle % fibres. J Physiol 208:607-44, 1970. % implemented by Dr. Sheng-Nan Wu
% Initial values Initial Vm=-95, Vt=-95, m=0.0, h=1.0, n=0.0
% Stimulus Param period=200, iStim_mag=3, iStim_beg=1, iStim_dur=0.5 iStim= iStim_mag * heav(mod(t,period)-iStim_beg) * heav(iStim_beg+iStim_dur-mod(t,period))
% Values of the model parameters Param gNa_max=1.0, gK_max=0.415, gL_max=0.0024 Param ENa=50.0, EK=-70.0, EL=-95.0, Cm=0.0090, Ct=0.04, Rs=15.0 Param alpha_m_max=0.208 Param beta_m_max=2.081 Param alpha_n_max=0.0229 Param beta_n_max=0.09616 Param alpha_h_max=0.0156 Param beta_h_max=3.382 Param Em=-42.0, En=-40.0, Eh=-41.0 Param v_alpha_m=10.0, v_alpha_h=14.7, v_alpha_n=7.0 Param v_beta_m=18.0, v_beta_h=7.6, v_beta_n=40.0
% Expressions
Ina= (gNa_max * m * m * m * h * (Vm - ENa)) beta_n= (beta_n_max * exp(((En - Vm) / v_beta_n))) beta_m= (beta_m_max * exp(((Em - Vm) / v_beta_m))) beta_h= (beta_h_max / (1.0 + exp(((Eh - Vm) / v_beta_h)))) IT= ((Vm - Vt) / Rs) IL= (gL_max * (Vm - EL)) IK= (gK_max * n * n * n * n * (Vm - EK)) alpha_n= (alpha_n_max * (Vm - En) / (1.0 - exp(((En - Vm) / v_alpha_n)))) alpha_m= (alpha_m_max * (Vm - Em) / (1.0 - exp(((Em - Vm) / v_alpha_m)))) alpha_h= (alpha_h_max * exp(((Eh - Vm) / v_alpha_h)))
% Differential equations dVm/dt= ((iStim - (INa + IK + IL + IT)) / Cm) dm/dt= ((alpha_m * (1.0 - m)) - (beta_m * m)) dh/dt= ((alpha_h * (1.0 - h)) - (beta_h * h)) dn/dt= ((alpha_n * (1.0 - n)) - (beta_n * n)) dVt/dt=((Vm - Vt) / (Rs * Ct))
% Numerical and plotting parameters for xpp @ meth=Euler, dt=0.01, total=25 @ yp=v, yhi=50, ylo=-110, xlo=0, xhi=25, bounds=5000
done
This file has been produced by sbmlutils.
Copyright © 2017 Matthias Koenig
Redistribution and use of any part of this model, with or without modification, are permitted provided that the following conditions are met:
Redistributions of this SBML file must retain the above copyright notice, this list of conditions and the following disclaimer.
Redistributions in a different form must reproduce the above copyright notice, this list of conditions and the following disclaimer in the documentation and/or other materials provided with the distribution.